# ASL
Organism: Homo sapiens
Identifier: P04424
Protein name: Argininosuccinate lyase

Regulation collected from pathway and interaction resources:
- Binding partners, no direction known: ASL [BioGRID, HINT, HPRD, HuRI, IntAct, Lit-BM-17; PMID 9256435, 11747432, 25502805, 21988832, 25416956, 31515488, 32296183]; EPRS1 [HPRD, SPIKE; PMID 16189514]; MCMBP [HINT, HuRI, IntAct; PMID 26871637, 32296183]; NTAQ1 [HuRI, InnateDB, IntAct; PMID 25416956, 31515488, 32296183]; QARS1 [HPRD, SPIKE; PMID 16189514]

Intercellular roles and location: intracellular